Pathway figure: Diagram depicting the molecular regulation mechanism of the NEAT1/miR-129-5p/PEG3 axis in liver fibrosis of mice with NASH through the NFKB signaling pathway
Paper: Downregulated microRNA-129-5p by Long Non-coding RNA NEAT1 Upregulates PEG3 Expression to Aggravate Non-alcoholic Steatohepatitis. Zhi Zhang, et al. Front Genet. 2020;11:563265. PMC7870803, F10
Candidate Homo sapiens genes, from OCR of the figure and alias matching: AGO2, PEG3, NEAT1

Caption: Diagram depicting the molecular regulation mechanism of the NEAT1/miR-129-5p/PEG3 axis in liver fibrosis of mice with NASH through the NF-κB signaling pathway. In mice with NASH, NEAT1, and PEG3 are highly expressed while miR-129-5p is poorly expressed. NEAT1 upregulates PEG3 expression by competitively binding to miR-129-5p to activate the NF-κB signaling pathway, by which HSC apoptosis is inhibited and HSCs are activated to accelerate the process of liver fibrosis. N = 6.
